Organism: Homo sapiens

Regulation collected from pathway and interaction resources:
1. CASP1 (Caspase-1) inhibits [this gene product] [HINT, HPRD, InnateDB, IntAct, KEGG, Lit-BM-17, Macrophage, Wang; PMID 11967258, 14634131, 16585594, 19337385, 21385879, 24630722, 25605870, 31421660, 33420033, 34589402, 12019269, 12191486, 24803432, 26121674, 11051551, 11432859, 11536016, 15383541]
2. MEFV (Pyrin) inhibits [this gene product] [HINT, HPRD, InnateDB, IntAct, KEGG, Lit-BM-17, SPIKE, Wang; PMID 11498534, 14595024, 17431422, 17964261, 25006247, 12054656, 12646168, 16037825]
3. CARD17P (Putative caspase recruitment domain-containing protein 17P) inhibits [this gene product] [Macrophage; PMID 11051551, 11432859, 11536016, 15383541]
4. CARD18 (Caspase recruitment domain-containing protein 18) inhibits [this gene product] [Macrophage, Wang; PMID 11051551, 11432859, 11536016, 15383541]
5. COP1 (E3 ubiquitin-protein ligase COP1) inhibits [this gene product] [Macrophage; PMID 11051551, 11432859, 11536016, 15383541]
6. POP1 (Ribonucleases P/MRP protein subunit POP1) inhibits [this gene product] [DeathDomain, HPRD, KEGG; PMID 12656673, 17178784, 18362139, 23066025]
7. PYDC1 (Pyrin domain-containing protein 1) inhibits [this gene product] [HINT, InnateDB, KEGG, Wang; PMID 12656673, 17178784, 18362139, 19337385]
8. ABL1 (Tyrosine-protein kinase ABL1) acts on [this gene product] [PhosphoSite; PMID 31333677, 33568399]
9. CNOT8 (CCR4-NOT transcription complex subunit 8) inhibits [this gene product] [DeathDomain, KEGG; PMID 17178784, 17339483]
10. POPDC2 (Popeye domain-containing protein 2) inhibits [this gene product] [DeathDomain, KEGG; PMID 17178784, 17339483]
11. PYDC2 (Pyrin domain-containing protein 2) inhibits [this gene product] [DeathDomain, HPRD, IntAct, KEGG; PMID 17178784, 17339483]
12. CREB1 (Cyclic AMP-responsive element-binding protein 1) activates [this gene product] [SPIKE; PMID 20864035]
13. PTK2B (Protein-tyrosine kinase 2-beta) acts on [this gene product] [RLIMS-P, iPTMnet; PMID 27796369]
14. SYK (Tyrosine-protein kinase SYK) acts on [this gene product] [RLIMS-P, iPTMnet; PMID 25605870]
15. TP53 (Cellular tumor antigen p53) activates [this gene product] [SPIKE, Wang; PMID 18431400]
16. Signalling regulators without a cited paper, each inhibits [this gene product]: ELF4 [KEGG]
17. TP53 (Cellular tumor antigen p53) induces transcription of [this gene product] [DoRothEA-reviews, ExTRI, DoRothEA confidence A; PMID 16715133, 18431400]
18. Phosphorylation at Tyr146 by ABL1 [PhosphoSite]
19. Binding partners, no direction known: AIM2 [DIP, DeathDomain, HINT, InnateDB, IntAct, KEGG, Lit-BM-17, Wang; PMID 19158675, 19158676, 21575908, 22869553, 22286270, 24237704, 24630722]; CASP8 [InnateDB, KEGG; PMID 24803432]; IFI16 [DeathDomain, InnateDB, KEGG; PMID 21575908]; NLRC4 [DeathDomain, HINT, HPRD, InnateDB, KEGG, Macrophage, SPIKE, Wang; PMID 11374873, 11967258, 12646168, 15701651, 19337385, 14634131, 24803432, 11390368, 17382568, 17470531, 17696608, 16189514]; NLRP1 [DeathDomain, HPRD, InnateDB, KEGG, Macrophage, SPIKE, Wang; PMID 17418785, 19066616, 19401709, 21252346, 12191486, 17349957, 17382568, 11250163]; NLRP10 [DeathDomain, InnateDB; PMID 15096476, 20393137]; NLRP12 [DeathDomain, HPRD, KEGG; PMID 12019269]; NLRP2 [DeathDomain, HINT, InnateDB, Macrophage; PMID 15030775, 15456791, 23625868, 17382568]; NLRP3 [DeathDomain, HINT, HPRD, InnateDB, IntAct, KEGG, Lit-BM-17, Macrophage, SPIKE, Wang; PMID 11786556, 12615073, 15030775, 16037825, 19158675, 19337385, 21575908, 21994322, 22361007, 23066025, 15020601, 24630722, 28229991, 31421660, 34341353, 34589402, 24803432, 25686105, 38593810, 16407888, 17382568, 17470531, 11250163]; NLRP7 [DeathDomain, KEGG; PMID 22361007]; PRKAR1A [HPRD, SPIKE; PMID 16189514]; [this gene product] [BioGRID, DIP, HINT, InnateDB, IntAct, Lit-BM-17; PMID 23209292, 28247911, 10567338, 19337385, 24630722, 25006247, 30279182, 33420028, 33420033, 35727133, 25416956, 24407287]; RIPK2 [DeathDomain, InnateDB; PMID 14634131]

Intercellular roles and location: ecm, extracellular, intracellular

Target: PYCARD
Identifier: Q9ULZ3
Protein name: Apoptosis-associated speck-like protein containing a CARD